zacopride
Type: synthetic organic

Targets:
- 5-HT4 receptor [Htr4] (agonist, full agonist; pKi 5.9-6.9; rat; PMID 8813606, 9225293)
- 5-HT4 receptor [Htr4] (agonist, full agonist; pKi 6.7; mouse; PMID 8946946)
- 5-HT4 receptor [HTR4] (agonist, full agonist; pKi 4.9-6.6; human; PMID 7796807, 9603189, 9351641)